4'-chlorodiazepam
Homo sapiens, Comparative Toxicogenomics Database, MeSH C028513

Interactions in context:
- 4'-chlorodiazepam inhibits the reaction [Adenosine-5'-(N-ethylcarboxamide) results in increased expression of CXCL8 protein] (PMID 23266380)

Effects on cell and tissue processes:
- 4'-chlorodiazepam results in increased cell chemotaxis, in Monocytes, Cells, Cultured (PMID 2994216)
- PK 11195 inhibits the reaction [4'-chlorodiazepam results in increased cell chemotaxis], in Monocytes, Cells, Cultured (PMID 2994216)
